MNXR119276: reaction in the MetaNetX namespace

Reaction: D-glucose + (-)-epigallocatechin 3-gallate = (-)-epigallocatechin + 1-O-galloyl-beta-D-glucose
Mass and charge balanced.
Compounds:
- D-glucose (MNXM1364061; chebi:4167), C6H12O6, charge 0, SMILES OC[C@H]1OC(O)[C@H](O)[C@@H](O)[C@@H]1O
- (-)-epigallocatechin 3-gallate (MNXM30289; chebi:4806), C22H18O11, charge 0, SMILES O=C(O[C@@H]1CC2=C(C=C(O)C=C2O)O[C@@H]1C1=CC(O)=C(O)C(O)=C1)C1=CC(O)=C(O)C(O)=C1
- (-)-epigallocatechin (MNXM6489; chebi:42255), C15H14O7, charge 0, SMILES OC1=CC2=C(C[C@@H](O)[C@@H](C3=CC(O)=C(O)C(O)=C3)O2)C(O)=C1
- 1-O-galloyl-beta-D-glucose (MNXM726679; chebi:15834), C13H16O10, charge 0, SMILES O=C(O[C@@H]1O[C@H](CO)[C@@H](O)[C@H](O)[C@H]1O)C1=CC(O)=C(O)C(O)=C1
EC numbers: 2.3.1

The same reaction in each source database:
- MetaCyc RXN-15318: 1-O-galloyl-beta-D-glucose + (-)-epigallocatechin => (-)-epigallocatechin-3-O-gallate + D-glucopyranose
- ModelSEED rxn46232: beta-Glucogallin + (-)-Epigallocatechin = D-Glucose + Epigallocatechin 3-gallate
